decanoylcarnitine
Homo sapiens, Comparative Toxicogenomics Database, MeSH C002893

Effects on cell and tissue processes:
- [[Plasticizers co-treated with Cosmetics co-treated with Flame Retardants co-treated with perfluorooctanoic acid co-treated with Phytoestrogens] affects carnitine metabolic process] which affects the abundance of decanoylcarnitine, in MCF-7 Cells (PMID 33325755)
- [shuanghuang shengbai affects carnitine metabolic process] which affects the abundance of decanoylcarnitine, in Lung, Cell Line, Tumor, Serum (PMID 36933457)
